Reaction: diphosphate + (+)-beta-amorphene = (2E,6E)-farnesyl diphosphate
Mass and charge balanced.

The same reaction in each source database:
- MetaCyc: (2E,6E)-farnesyl diphosphate => (+)-beta-amorphene + diphosphate
- ModelSEED: Farnesyldiphosphate = PPi + H+ + (+)-beta-amorphene

Names: RXN-8595.c
EC numbers: 4.2.3; 4.2.3.-
Source identifiers: MetaCyc RXN-8595, ModelSEED rxn25022
MetaNetX MNXR122391
